Caption: Path-net and gene-gene interaction analysis of differentially methylated genes. a Path-net analysis of differentially methylated genes. Cycle nodes represent pathways, the size of the node represents the power of the interrelation among the pathways, and the lines represent the interaction between the pathways. The more edges in a pathway, the more pathways connecting to it and the more central role it plays within the network. b Gene-gene interaction analysis of differentially methylated genes. Red circle nodes represent up-regulated genes, and blue circle nodes represent down-regulated genes. The size of the node represents degree, and lines represent interactions between the genes. A straight line represents combinations anda dotted line represents indirect effects. a, activation; b, binding; c, compound; inh, inhibition; u, ubiquination; s, state change; dep, dephosphorylation
Paper: Genome-wide DNA methylation profile of developing deciduous tooth germ in miniature pigs. Yingying Su, et al. BMC Genomics. 2016;17:134. PMC4766650, F6
Pathway figure: Path-net and gene-gene interaction analysis of differentially methylated genes
